MJD deubiquinating enzymes
Organism: Homo sapiens
Source: HGNC, mainclass

Members (4):
ATXN3, ATXN3L, JOSD1, JOSD2